Secondary metabolite biosynthesis in Metarhizium anisopliae (Entomophthora anisopliae)

Class: Secondary metabolite biosynthesis

Member: Highly reducing polyketide synthase 17, gene Ba17a, UniProt P0DUT7, EC 2.3.1.-
  Function: Highly reducing polyketide synthase; part of the gene cluster that mediates the biosynthesis of (2Z,4E,6E,10E)-9-hydroxydodeca-2,4,6,10-tetraenoic acid (BAA), (2E,4E,6E,10E)-9-hydroxydodeca-2,4,6,10-tetraenoic acid (BAB), and (2Z,4E,6E)-octa-2,4,6-trienedioic acid (PBA) (PubMed:33991663). The highly reducing polyketide synthase Ba17a is sufficient to produce PBA and BAA (PubMed:33991663). The still to be characterized protein Ba17b leads to an increased production of BAA as well as to the production of the new compound BAB (PubMed:33991663). BAA does not possess insecticidal activity against G.mellonella larvae, however, both BAA and BAB increase the growth of Candida albicans and BAA can mitigate the fungicidal effects of fluconazole over C.albicans, suggesting that generalist pathogens such as M.anisopliae, can potentially manipulate the yeast microbiota found in arthropods (and anywhere else) by the activity of compounds as BAA and BAB (PubMed:33991663).
  Evidence for the pathway: experimental (PMID:33991663)
Member: Polyenoic acids biosynthesis gene cluster protein Ba17b, gene Ba17b, UniProt P0DUT8
  Location: Membrane; Multi-pass membrane protein
  Function: Part of the gene cluster that mediates the biosynthesis of (2Z,4E,6E,10E)-9-hydroxydodeca-2,4,6,10-tetraenoic acid (BAA), (2E,4E,6E,10E)-9-hydroxydodeca-2,4,6,10-tetraenoic acid (BAB), and (2Z,4E,6E)-octa-2,4,6-trienedioic acid (PBA) (PubMed:33991663). The highly reducing polyketide synthase Ba17a is sufficient to produce PBA and BAA (PubMed:33991663). The still to be characterized protein Ba17b leads to an increased production of BAA as well as to the production of the new compound BAB (PubMed:33991663). BAA does not possess insecticidal activity against G.mellonella larvae, however, both BAA and BAB increase the growth of Candida albicans and BAA can mitigate the fungicidal effects of fluconazole over C.albicans, suggesting that generalist pathogens such as M.anisopliae, can potentially manipulate the yeast microbiota found in arthropods (and anywhere else) by the activity of compounds as BAA and BAB (PubMed:33991663).
  Evidence for the pathway: experimental (PMID:33991663)
